Organism: Escherichia coli str. K-12 substr. MG1655
Source: Abasy Atlas

Activated targets (7):
- cusS (b0570), CusS sensory histidine kinase: strong evidence
- cusR (b0571), CusR: strong evidence
- cusA (b0575), copper / silver efflux system - membrane subunit: strong evidence
- cusC (b0572), copper / silver efflux system - outer membrane porin: strong evidence
- cusB (b0574), copper / silver  efflux system - membrane fusion protein: strong evidence
- yedX (b1970), conserved protein: strong evidence
- cusF (b0573), copper / silver efflux system - periplasmic binding protein and metallochaperone: strong evidence

Repressed targets (5):
- cyoA (b0432), cytochrome bo terminal oxidase subunit II: weak evidence
- cyoC (b0430), cytochrome bo terminal oxidase subunit III: weak evidence
- cyoB (b0431), cytochrome bo terminal oxidase subunit I: weak evidence
- cyoE (b0428), heme O synthase: weak evidence
- cyoD (b0429), cytochrome bo terminal oxidase subunit IV: weak evidence

Regulon: hprR regulon
Regulator gene: DNA-binding transcriptional dual regulator HprR
